Type: peptide

Targets:
1. RXFP3 [RXFP3] (agonist; pKd 8.3; human; PMID 21384867)
2. RXFP3 [RXFP3] (agonist, full agonist; pKd 9.3; human; PMID 21384867, 22257012)
3. RXFP4 [RXFP4] (agonist; pKd 8.3; human; PMID 21384867)

Ligand: europium-labelled relaxin-3-B/INSL5 A chimera